probable major facilitator superfamily (MFS) transporter probable MFS transporter (PA2933)

Organism: Pseudomonas aeruginosa PAO1
Location: Cytoplasmic Membrane
General function: transmembrane transport